Reaction: glyceride (MNXM10585) + ATP (MNXM3) = ADP (MNXM40333) + 1-Acyl-sn-glycerol 3-phosphate (MNXM728511)
Not balanced or not checked.
Compounds:
- glyceride (MNXM10585; chebi:47778)
- ATP (MNXM3; chebi:30616), C10H12N5O13P3, charge -4, SMILES NC1=NC=NC2=C1N=CN2[C@@H]1O[C@H](COP(=O)([O-])OP(=O)([O-])OP(=O)([O-])[O-])[C@@H](O)[C@H]1O
- ADP (MNXM40333; chebi:456216), C10H12N5O10P2, charge -3, SMILES NC1=NC=NC2=C1N=CN2[C@@H]1O[C@H](COP(=O)([O-])OP(=O)([O-])[O-])[C@@H](O)[C@H]1O
- 1-Acyl-sn-glycerol 3-phosphate (MNXM728511; seedM:cpd00517), C4H6O7P*, charge -2, SMILES [*]C(=O)OC[C@@H](O)COP(=O)([O-])[O-]

The same reaction in each source database:
- ModelSEED: ATP + Acylglycerol = ADP + 1-Acyl-sn-glycerol 3-phosphate

Names: ATP:acylglycerol 3-phosphotransferase; R03754; acylglycerol kinase
EC numbers: 2.7.1.94 (acylglycerol kinase)
Source identifiers: ModelSEED rxn06473
MetaNetX MNXR148335
